References for The pH-low Insertion Peptide (pHLIP) Family (TC 1.D.91)

Scott, H.L., J.M. Westerfield, and F.N. Barrera. (2017). Determination of the Membrane Translocation pK of the pH-Low Insertion Peptide. Biophys. J. 113: 869-879.